Organism: not recorded
EC: 2.4.2.1

## Function
The purine nucleoside phosphorylases catalyze the phosphorolytic breakdown of the N-glycosidic bond in the beta-(deoxy)ribonucleoside molecules, with the formation of the corresponding free purine bases and pentose-1-phosphate.

## Reactions catalysed
Nicotinate D-ribonucleoside + Phosphate <=> Nicotinic acid + Ribose 1-phosphate + Hydrogen Ion
Nicotinamide riboside + Phosphate => Niacinamide + Ribose 1-phosphate

Enzyme or complex: Purine-nucleoside phosphorylase (Purine nucleoside phosphorylase, pnp, UniProt A0A1L8HPU5)